MNXR116669: thymine-DNA glycosylase

Reaction: a DNA containing a mismatch (MNXM11424) + H2O (WATER) = thymine (MNXM1369302) + an apyrimidinic site in DNA (MNXM728957)
Not balanced or not checked.
Compounds:
- a DNA containing a mismatch (MNXM11424; metacycM:DNA-with-mismatch)
- H2O (WATER; mnx:WATER), H2O, charge 0, SMILES [H]O[H]
- thymine (MNXM1369302; chebi:17821), C5H6N2O2, charge 0, SMILES CC1=CNC(=O)NC1=O
- an apyrimidinic site in DNA (MNXM728957; metacycM:DNA-containing-a-Apyrimidinic-Sites), C5H8O10P2*2, charge -2, SMILES [*]OP(=O)([O-])OC[C@H]1O[C@@H](O)C[C@@H]1OP(=O)([O-])O[*]
EC numbers: 3.2.2.29 (thymine-DNA glycosylase)

The same reaction in each source database:
- MetaCyc RXN-11049: a DNA containing a mismatch + H2O => an apyrimidinic site in DNA + thymine
